Target: ZDHHC6
Organism: Homo sapiens
Identifier: Q9H6R6
Protein name: Palmitoyltransferase ZDHHC6

Regulation collected from pathway and interaction resources:
Binding partners, no direction known: GOT2 [HPRD, SPIKE; PMID 16169070]

Intercellular roles and location: intracellular, transmembrane